# Mast cells resting

Organism: Homo sapiens
Source: LM22 leukocyte signature matrix

Signature genes expressed highest in this cell type (22):
ELANE, HPGDS, CPA3, HOXA1, CEACAM8, BPI, MS4A2, FCER1A, CTSG, RAB27B, MS4A3, FAM124B, STXBP6, GFI1, PAQR5, P2RX1, SEPTIN8, ADAMTS3, LTC4S, BMP2K, FAM174B, ADRB2
